EC 2.7.1.67: 1-phosphatidylinositol 4-kinase

Other names: phosphatidylinositol 4-kinase; phosphatidylinositol kinase; phosphatidylinositol kinase (phosphorylating); PI4K-alpha; PI4-kinase; PI kinase; PtdIns-4-kinase; type II phosphatidylinositol kinase
Class: Transferases (EC 2.-.-.-) > Transferring phosphorus-containing groups (EC 2.7.-.-) > Phosphotransferases with an alcohol group as acceptor (EC 2.7.1.-)
Reaction catalysed:
- a 1,2-diacyl-sn-glycero-3-phospho-(1D-myo-inositol) + ATP = a 1,2-diacyl-sn-glycero-3-phospho-(1D-myo-inositol 4-phosphate) + ADP + H(+)
Rhea reactions: a 1,2-diacyl-sn-glycero-3-phospho-(1D-myo-inositol) + ATP = a 1,2-diacyl-sn-glycero-3-phospho-(1D-myo-inositol 4-phosphate) + ADP + H(+) (RHEA:19877)
Cofactors recorded on its proteins: Mg(2+) (15), Mn(2+) (15)

Swiss-Prot proteins (54 in 21 organisms):
- Arabidopsis thaliana (Mouse-ear cress): PI4KA1 (Q9SXA1), PI4KA2 (Q9C680), PI4KB1 (Q9FMJ0), PI4KB2 (Q0WPX9), PI4KG1 (O22199), PI4KG2 (Q9SGW8), PI4KG3 (Q9FNF8), PI4KG4 (Q9ZPY9), PI4KG5 (Q9C671), PI4KG6 (Q8W4R8), PI4KG7 (Q9SI52), PI4KG8 (Q0WMZ6)
- Bos taurus (Bovine): PI4KA (O02811), PI4KB (O02810)
- Callithrix jacchus (White-tufted-ear marmoset) (Simia Jacchus): PI4KB (B0KWC1)
- Candida albicans (strain SC5314 / ATCC MYA-2876) (Yeast): PIKA (Q9UW24), PIKALPHA (Q9UW20)
- Danio rerio (Zebrafish) (Brachydanio rerio): pi4k2a (Q6PE18), pi4k2b (Q49GP5), pi4kb (Q49GP3)
- Dictyostelium discoideum (Social amoeba): pikD (P54677)
- Encephalitozoon cuniculi (strain GB-M1) (Microsporidian parasite): STT4 (Q8SQY7)
- Gallus gallus (Chicken): PI4K2B (Q5ZIK0)
- Homo sapiens (Human): PI4K2A (Q9BTU6), PI4K2B (Q8TCG2), PI4KA (P42356), PI4KB (Q9UBF8)
- Mus musculus (Mouse): Pi4k2a (Q2TBE6), Pi4k2b (Q8CBQ5), Pi4ka (E9Q3L2), Pi4kb (Q8BKC8)
- Oryza sativa subsp. japonica (Rice): PI4KG4 (Q6K881)
- Otolemur garnettii (Small-eared galago) (Garnett's greater bushbaby): PI4KB (B4UT09)
- Papio anubis (Olive baboon): PI4KB (A9X1A0)
- Plecturocebus moloch (Dusky titi monkey) (Callicebus moloch): PI4KB (B1MTG7)
- Rattus norvegicus (Rat): Pi4k2a (Q99M64), Pi4k2b (Q5XIL2), Pi4ka (O08662), Pi4kb (O08561)
- Rhinolophus ferrumequinum (Greater horseshoe bat): PI4KB (B2KI64)
- Saccharomyces cerevisiae (strain ATCC 204508 / S288c) (Baker's yeast): LSB6 (P42951), PIK1 (P39104), STT4 (P37297), TOR2 (P32600)
- Schizosaccharomyces pombe (strain 972 / ATCC 24843) (Fission yeast): lsb6 (Q9UT42), pik1 (Q10366), stt4 (Q9USR3)
- Sorex araneus (Eurasian common shrew) (European shrew): PI4KB (B3EX61)
- Xenopus laevis (African clawed frog): pi4k2a (Q08B31), pi4k2b (Q6DCQ8), pi4kb (Q6GN16)
- Xenopus tropicalis (Western clawed frog) (Silurana tropicalis): pi4k2a (Q505I0), pi4k2b (Q28G26), pi4kb (A4IID4)
